Pathway: rhodomycin biosynthesis
Organism: Streptomyces peucetius

Class: Antibiotic biosynthesis

Member: Aklanonic acid methyltransferase DnrC, gene dnrC, UniProt Q54818, EC 2.1.1.288
  aklanonate + S-adenosyl-L-methionine = methyl aklanonate + S-adenosyl-L-homocysteine [RHEA:37875] PMID:7601857
  Function: Involved in the biosynthesis of aklavinone which is an important precursor common to the formation of the clinically significant anthracyclines such as carminomycin, daunorubicin (daunomycin), rhodomycin, aclacinomycin T (aklavin) and aclacinomycin A (aclarubicin). These compounds are aromatic polyketide antibiotics that exhibit high cytotoxicity and are widely applied in the chemotherapy of a variety of cancers. Catalyzes the methyl esterification of aklanonic acid to yield aklanonic acid methyl ester.
Member: Aklanonic acid methyl ester cyclase DnrD, gene dnrD, UniProt Q54808, EC 5.5.1.23
  methyl aklanonate = aklaviketone [RHEA:37879] PMID:10200167, PMID:7601857
  Function: Involved in the biosynthesis of aklavinone which is an important precursor common to the formation of the clinically significant anthracyclines such as carminomycin, daunorubicin (daunomycin), rhodomycin, aclacinomycin T (aklavin) and aclacinomycin A (aclarubicin). These compounds are aromatic polyketide antibiotics that exhibit high cytotoxicity and are widely applied in the chemotherapy of a variety of cancers. Catalyzes the cyclization of aklanonic acid methyl ester to yield aklaviketone presumably via an intramolecular aldol condensation mechanism, although water is not eliminated.
Member: Aklavinone 12-hydroxylase DnrF, gene dnrF, UniProt P32009, EC 1.14.13.180
  aklavinone + NADPH + O2 + H(+) = epsilon-rhodomycinone + NADP(+) + H2O [RHEA:37835] PMID:7773378
  Cofactors: FAD
Member: Anthracycline acyl carrier protein DpsG, gene dpsG, UniProt Q9ZAU0
  Function: Involved in the biosynthesis of aklanonate which is an important precursor common to the formation of the clinically significant anthracyclines such as carminomycin, daunorubicin (daunomycin), rhodomycin, aclacinomycin T (aklavin) and aclacinomycin A (aclarubicin). These compounds are aromatic polyketide antibiotics that exhibit high cytotoxicity and are widely applied in the chemotherapy of a variety of cancers.
